A human signalling or metabolic network element (an asterisk marks a variant)

## Definition
KCP -| C4b

## Steps
Step 1: KCP (ORF4) inhibits C4b (Complement component 4b).

## Perturbants
  K21649 (KCP)  ORF4; KSHV complement control protein

## Metabolites
  Complement component 4b (C22542)

Name of this network: KSHV Kaposin to alternative pathway of complement cascade
KEGG network element N00213, Homo sapiens
Type: Pathogen

## Network maps
  Complement cascade (nt06513)
  Kaposi sarcoma-associated herpesvirus (KSHV) (nt06164)

## Pathways
  Kaposi sarcoma-associated herpesvirus infection (hsa05167)

## Diseases
  Kaposi sarcoma (H00041)

## References
  Lee HR et al. Modulation of Immune System by Kaposi's Sarcoma-Associated Herpesvirus: Lessons from Viral Evasion Strategies. Front Microbiol 3:44 (2012) doi:10.3389/fmicb.2012.00044
  Mark L et al. Kaposi's sarcoma-associated herpes virus complement control protein: KCP--complement inhibition and more. Mol Immunol 44:11-22 (2007) doi:10.1016/j.molimm.2006.06.018
  Purushothaman P et al. Molecular biology of KSHV lytic reactivation. Viruses 7:116-53 (2015) doi:10.3390/v7010116
